terbufos
Mus musculus, Comparative Toxicogenomics Database, MeSH C012568

Terbufos results in increased expression of protein:
- Cebpa, Plin1, Pparg (PMID 33872936)

Terbufos results in increased expression of mRNA:
- Fas, Lpl (PMID 33872936)

Interactions in context:
- Fulvestrant inhibits the reaction [terbufos results in increased expression of CEBPA protein] (PMID 33872936)
- Fulvestrant inhibits the reaction [terbufos results in increased expression of FAS mRNA] (PMID 33872936)
- Fulvestrant inhibits the reaction [terbufos results in increased expression of LPL mRNA] (PMID 33872936)
- terbufos binds to and results in increased activity of NR1I2 protein (PMID 21115097)
- Fulvestrant inhibits the reaction [terbufos results in increased expression of PLIN1 protein] (PMID 33872936)
- Fulvestrant inhibits the reaction [terbufos results in increased expression of PPARG protein] (PMID 33872936)

Effects on cell and tissue processes:
- 1,3-bis(4-hydroxyphenyl)-4-methyl-5-(4-(2-piperidinylethoxy)phenol)-1H-pyrazole inhibits the reaction [terbufos results in increased lipid droplet formation], in 3T3-L1 Cells, Adipocytes (PMID 33872936)
- 5,11-diethyl-5,6,11,12-tetrahydrochrysene-2,8-diol inhibits the reaction [terbufos results in increased lipid droplet formation], in 3T3-L1 Cells, Adipocytes (PMID 33872936)
- Fulvestrant inhibits the reaction [terbufos results in increased lipid droplet formation], in 3T3-L1 Cells, Adipocytes (PMID 33872936)
- terbufos results in increased lipid droplet formation, in 3T3-L1 Cells, Adipocytes (PMID 33872936)
